The Cytohemolysin (CHL) Family (TC 1.C.14)

Transporter Classification Database family. Class 1: Channels/Pores; subclass 1.C: Pore-Forming Toxins (Proteins and Peptides). Superfamily: Aerolysin Superfamily. 7 transport systems.

1.C.14.1.1  Cytohemolysin precursor, HlyA (Vibrio cholerae cytolysin, VCC) is a beta-barrel pore-forming toxin (beta-PFT). A cryo-electron microscopic study revealed low resolution structures for different functional forms (Dutta et al., 2009). Crystal structures of the soluble and transmembrane heptamer reveal common features among disparate pore-forming toxins (De and Olson, 2011). The toxin forms transmembrane heptameric β-barrel channels with two lectin activities on the β-prism and the β-trefoil (Rai et al. 2013). A ring of tryptophan residues forms the narrowest constriction in the transmembrane channel reminiscent of the phenylalanine clamp identified in anthrax protective antigen (Krantz et al., 2005). A single point mutation prevents membrane integration and pore formation (Paul and Chattopadhyay 2012). The deletion of the pre-stem segment does not affect membrane binding and pre-pore oligomer formation, but it critically abrogates the functional pore-forming activity of VCC (Paul and Chattopadhyay 2013). The membrane-bound monomer can not form pores (Rai and Chattopadhyay 2014). VCC can be delivered to host cells via extracellular bacterial vesicles (Elluri et al. 2014). Loops within the membrane-proximal region of VCC play critical roles in determining the functional interactions of the toxin with the membrane lipids that allow pore formation (Rai and Chattopadhyay 2015). VCC may interfer with signalling in the target cell as well as form pores (Khilwani and Chattopadhyay 2015). A functional map of the VCC membrane-binding surface has been published (De et al. 2015). Residues involved in oligomerization have been identified (Rai and Chattopadhyay 2016). The multiple membrane interaction mechanisms of VCC have been reviewed (Kathuria and Chattopadhyay 2018). A model of the transmembrane pore has been presented that accounts for some of its properties (Pantano and Montecucco 2006). An overview of the understanding regarding the membrane interaction mechanisms of VCC and their functional implications for the pore-forming activity of the toxin have been reviewed (Kathuria and Chattopadhyay 2018). The specific cholesterol-binding ability of VCC does not appear to dictate its association with the cholesterol-rich micro-domains on human erythrocytes but may be essential for formation of the membrane integraed pore structure (Gupta et al. 2022). Rather, targeting of VCC toward the membrane micro-domains of human erythrocytes possibly acts to facilitate the cholesterol-dependent pore-formation mechanism of the toxin (Cyr 2018). Tyrosine in the hinge region of the pore-forming motif regulates oligomeric beta-barrel pore formation (Mondal et al. 2020). Single-particle cryo-EM was used to characterize the structure of the VCC oligomer in large unilamellar vesicles. The rim domain amino acid residues of VCC interacting with lipid membrane were visualized. Cryo-EM views of lipid bilayer-embedded VCC suggested interesting conformational variabilities, especially in the transmembrane channel, which could have a potential impact on the pore architecture and assist in understanding the pore formation mechanism (Sengupta et al. 2021). The Glu289 residue in the pore-forming motif of VCC is important for efficient beta-barrel pore formation (Mondal et al. 2022). The process of membrane pore-formation by VCC and lipids has been examined (Gupta et al. 2022).
Example: HlyA (VCC) precursor of Vibrio cholerae [Gram-negative bacteria]
Substrates: ion
Protein: hlyA (P09545) - Hemolysin - Vibrio cholerae serotype O1 (strain ATCC 39315 / El Tor Inaba N16961) - 1 TMS - Secreted / Multi-pass membrane protein
Structures: 1XEZ, 3o44, 4GX7
PMIDs: 3050359, 2453464, 2174833, 10952301, 15978620
Pfam: PF12563, PF07968, PF00652

1.C.14.1.2  Cytohemolysin 1 precursor, Hly1 Gram-negative bacteria Hly1 of Aeromonas hydrophila
Substrates: ion
Protein: ahh1 (P55870) - Hemolysin ahh1 - Aeromonas hydrophila subsp. hydrophila (strain ATCC 7966 / DSM 30187 / BCRC 13018 / CCUG 14551 / JCM 1027 / KCTC 2358 / NCIMB 9240 / NCTC 8049) - 1 TMS - Secreted / Multi-pass membrane protein
PMIDs: 16980456, 1800890
Pfam: PF12563, PF07968, PF00652

1.C.14.1.3  Vibrio vulnificus hemolysin (VVH-A). Consists of three domains: Hemolysin N (residues 1 - 200), Leukocidin (residues 220 - 480) and Ricin (690 - 600).
Example: VVH-A of Vibrio vulnificus (P19247) [Bacteria]
Substrates: ion
Protein: vvhA (P19247) - Cytolysin - Vibrio vulnificus (strain CMCP6)
Structures: 4OWJ, 4OWK, 4OWL
PMIDs: 2370116
Pfam: PF07968, PF00652

1.C.14.1.4  β-barrel pore-forming Cytotoxin of 663 aas from the leukocidin family.
Example: Toxin of Algicola sagamiensis
Substrates: ion
Protein: WP_018693428 - WP_018693428.1 leukocidin family pore-forming toxin - Algicola sagamiensis - 1 TMS

1.C.14.1.5  β-barrel pore-forming Toxin of 612 aas, it contains a Ricin-type beta-trefoil lectin domain.
Example: Toxin of Thalassomonas viridans
Substrates: ion
Protein: WP_044839821 - WP_044839821.1 ricin-type beta-trefoil lectin domain protein - Thalassomonas viridans - 1 TMS

1.C.14.1.6  β-barrel pore-forming toxin of 597 aas with a ricin-type beta-trefoil lectin domain.
Example: Toxin of Pseudomonas mediterranea
Substrates: ion
Protein: WP_047703972 - WP_047703972.1 ricin-type beta-trefoil lectin domain protein - Pseudomonas mediterranea - 1 TMS

1.C.14.1.7  Phobalysin (Cytolysin; Hemolysin; HlyA, PhlyP ("photobacterial lysin encoded on a plasmid") of 603 aas. 48% identical to The Vibrio cholerae hemolysin (1.C.14.1.1). Forms small β-barrel pores in eukaryotic membranes causing efflux of K+ and ATP but not proteins and entry of Ca2+ and dyes (Rivas et al. 2015; von Hoven et al. 2017).
Example: Phobalysin of Photobacterium damselae (Listonella damsela)
Substrates: potassium(1+), ATP
Protein: D1J6Q5 - Cytolysin and hemolysin, HlyA, Pore-forming toxin - Photobacterium damselae subsp. damselae - 1 TMS